Tlr13 (MGI:MGI:3045213)
GO-CAM causal activity model. Organism: Mus musculus.

Annotated activities:
- Tlr13 has identical protein binding; input Tlr13 [physical interaction: PMID 21131352]
- Tlr13 acts causally upstream of or within regulation of MAPK cascade [genetic interaction: PMID 21131352]
- Tlr13 acts causally upstream of or within response to virus [mutant phenotype: PMID 21131352]
- Tlr13 acts causally upstream of or within MyD88-dependent toll-like receptor signaling pathway (occurs in fibroblast) [genetic interaction: PMID 21131352]
- Tlr13 has protein binding; input Myd88 [physical interaction: PMID 21131352]
Other statements:
- Tlr13 (located in cytoplasm (part of fibroblast)) [direct assay: PMID 21131352]